Organisms with evidence: Zea mays, Zea mays
Source: PlantCyc 17.0

Steps:
1. (indol-3-yl)acetate + H2O + an oxidized electron carrier => 2-oxoindole-3-acetate + a reduced two electron carrier
   enzyme: indole-3-acetic acid oxidase [Zea mays], gene not recorded
2. 2-oxoindole-3-acetate => 7-hydroxy-2-oxindole-3-acetate
   no enzyme is linked to this step in the database
3. a glucosylated D-glucose acceptor + 7-hydroxy-2-oxindole-3-acetate => a non glucosylated D-glucose acceptor + 7-hydroxy-2-oxindole-3-acetate glucoside (EC 2.4.1)
   no enzyme is linked to this step in the database

The pathway described above is: indole-3-acetate inactivation I

Identifier: PWY-1961
Pathway class: Indole-3-acetate Inactivation
Expected taxonomic range: Magnoliopsida
References: PMID 4044604, 11539052, 11538238

Summary:
The plant hormone indole-3-acetic acid (IAA) can be degraded (inactivated) via either decarboxylative or non-decarboxylative oxidation. Decarboxylative oxidation involves plant peroxidase. The pathway and role of decarboxylative oxidation in IAA metabolism in higher plants are not clear. Studies in varies plants on non-decarboxylative oxidation suggest it is the major catabolic route of IAA. Different plant species however employs different initial steps in non-decarboxylative oxidation. Maize readily oxidizes free IAA whereas hybrid aspen oxidizes aspartic acid-conjugated IAA (IAA-asp). Arabidopsis, on the other hand, oxidizes both free IAA and IAA-asp. These representative pathways are curated separately in the Metacyc database. The maize degradation pathway depicted here is based on in-vivo feeding experiments and in-vitro assay with plant extracts. Enzymes of the pathway have not been purified, nor do the genes isolated.
